Kinetic measurements of one enzymatic reaction
Lactobacillus helveticus: nucleoside deoxyribosyltransferase (EC 2.4.2.6), ptd (Q8RLY5). Source: Deoxyribosyl transfer catalysis with trans-N-deoxyribosylase. Kinetic study of purine(pyrimidine) to pyrimidine(purine) trans-N-deoxyribosylase (PMID 1082813).
  forward direction; rate law Ping Pong Bi Bi; pH 6, 40 °C; concentration(unknown compound) 0.00013 mg/ml, Km(Deoxyguanosine) 0.000346 M, Ki(Adenine) 2.1e-05 M, Km(Adenine) 8e-06 M, Vmax 0.0006 mol s^-1 g^-1, concentration(Deoxyguanosine) 0 to 0.00017 M, concentration(Adenine) 0 to 0.00017 M

Reaction: Adenine + Deoxyguanosine <-> Guanine + Deoxyadenosine (SABIO-RK)
MetaNetX Reaction: MNXR131626